Curated chemical-gene interactions, Comparative Toxicogenomics Database
Organism: organism not stated

Effects on cell and tissue processes:
- the compound results in increased negative regulation of apoptotic process (PMID 29499217)
- the compound results in increased negative regulation of catalytic activity (PMID 29499217)
- the compound results in increased negative regulation of microtubule depolymerization (PMID 29499217)
- the compound results in increased negative regulation of response to endoplasmic reticulum stress (PMID 29499217)
- the compound results in increased positive regulation of unsaturated fatty acid biosynthetic process (PMID 29499217)
- the compound results in increased positive regulation of wound healing, in Tissues (PMID 11214479)
- the compound results in increased regulation of immune response (PMID 29499217)
- the compound affects serotonin receptor signaling pathway (PMID 29499217)

Compound: Biological Products (MeSH D001688)
